Glycyrrhetinic Acid
Mammalia, Comparative Toxicogenomics Database, MeSH D006034

Glycyrrhetinic Acid results in decreased activity of protein:
- HSD11B2 (PMID 16061069)
